LG 100268
Mus musculus, Comparative Toxicogenomics Database, MeSH C095104

LG 100268 results in increased expression of mRNA:
- Cnp, Ifnar2, Il10, Irs1, Kng1, Rarb, Rarg, Scd1, Thrb (PMID 30027469)
- Star (PMID 23362264)

LG 100268 results in decreased expression of mRNA:
- Nr1i3 (PMID 30027469)

LG 100268 results in increased expression of protein:
- Star (PMID 23362264)

Interactions in context:
- [[Dexamethasone co-treated with INS protein co-treated with 1-Methyl-3-isobutylxanthine] co-treated with LG 100268] results in increased expression of SLC27A1 mRNA (PMID 10777552)
- [Dexamethasone co-treated with INS protein co-treated with 1-Methyl-3-isobutylxanthine] results in increased susceptibility to LG 100268 (PMID 10777552)
- Bucladesine promotes the reaction [LG 100268 promotes the reaction [T0901317 results in increased expression of STAR mRNA]] (PMID 23362264)
- Bucladesine promotes the reaction [LG 100268 promotes the reaction [[T0901317 results in increased expression of STAR mRNA] which results in increased abundance of Progesterone]] (PMID 23362264)
- Bucladesine promotes the reaction [LG 100268 promotes the reaction [[T0901317 results in increased expression of STAR protein] which results in increased abundance of Progesterone]] (PMID 23362264)
- Bucladesine promotes the reaction [T0901317 promotes the reaction [LG 100268 results in increased expression of STAR mRNA]] (PMID 23362264)
- Bucladesine promotes the reaction [T0901317 promotes the reaction [[LG 100268 results in increased expression of STAR mRNA] which results in increased abundance of Progesterone]] (PMID 23362264)
- Bucladesine promotes the reaction [T0901317 promotes the reaction [[LG 100268 results in increased expression of STAR protein] which results in increased abundance of Progesterone]] (PMID 23362264)
- Budesonide promotes the reaction [LG 100268 promotes the reaction [T0901317 results in increased expression of STAR mRNA]] (PMID 23362264)
- Budesonide promotes the reaction [LG 100268 promotes the reaction [T0901317 results in increased expression of STAR protein]] (PMID 23362264)
- Budesonide promotes the reaction [T0901317 promotes the reaction [LG 100268 results in increased expression of STAR protein]] (PMID 23362264)
- LG 100268 promotes the reaction [T0901317 results in increased expression of STAR mRNA] (PMID 23362264)
- LG 100268 promotes the reaction [[T0901317 results in increased expression of STAR mRNA] which results in increased abundance of Progesterone] (PMID 23362264)
- LG 100268 promotes the reaction [T0901317 results in increased expression of STAR protein] (PMID 23362264)
- [LG 100268 results in increased expression of STAR mRNA] which results in increased abundance of Progesterone (PMID 23362264)
- [LG 100268 results in increased expression of STAR protein] which results in increased abundance of Progesterone (PMID 23362264)
- [T0901317 co-treated with LG 100268] promotes the reaction [Bucladesine results in increased phosphorylation of STAR protein] (PMID 23362264)
- [[T0901317 co-treated with LG 100268] promotes the reaction [Bucladesine results in increased phosphorylation of STAR protein]] which results in increased abundance of Progesterone (PMID 23362264)
- T0901317 promotes the reaction [LG 100268 results in increased expression of STAR mRNA] (PMID 23362264)
- T0901317 promotes the reaction [[LG 100268 results in increased expression of STAR mRNA] which results in increased abundance of Progesterone] (PMID 23362264)
- T0901317 promotes the reaction [LG 100268 results in increased expression of STAR protein] (PMID 23362264)

Effects on cell and tissue processes:
- LG 100268 promotes the reaction [[[1-Methyl-3-isobutylxanthine co-treated with INS1 protein] affects cellular lipid metabolic process] which results in increased abundance of Lipids], in 3T3-L1 Cells (PMID 34323617)
- LG 100268 promotes the reaction [[[Dexamethasone co-treated with 1-Methyl-3-isobutylxanthine co-treated with INS1 protein] affects cellular lipid metabolic process] which results in increased abundance of Lipids], in Skull, Bone Marrow, Stromal Cells, Cell Line (PMID 34323617)
- LG 100268 promotes the reaction [[Dexamethasone co-treated with 1-Methyl-3-isobutylxanthine co-treated with INS protein] results in increased fat cell differentiation], in Skull, Bone Marrow, Stromal Cells, Cell Line (PMID 32473317)
